tyrp1a (ZFIN:ZDB-GENE-070718-2)
Organism: Danio rerio
Type: Gene Ontology causal activity model

Annotated activities:
- tyrp1a acts causally upstream of or within retinal pigment epithelium development [genetic interaction: PMID 27141993]
- tyrp1a acts causally upstream of or within melanosome organization [genetic interaction: PMID 19659755]
- tyrp1a acts causally upstream of or within pigmentation [genetic interaction: PMID 19659755]
- tyrp1a acts causally upstream of or within melanocyte differentiation [genetic interaction: PMID 27141993]